atromentin biosynthetic gene cluster (FunBGCs FBGC00632)

Organism: Suillus grevillei DSM 8404
Core enzymes: NRPS-like

Genes, in cluster order
- greA (AFB76152.1; 958 aa, -): NRPS-like enzyme GreA

References: PMID 22730234, doi:10.1002/cbic.201200187